Pathway: biotin biosynthesis
Organism: Legionella pneumophila (strain Corby)

Class: Cofactor biosynthesis

Member: Pimeloyl-[acyl-carrier protein] methyl ester esterase, gene bioH (LPC_0888), UniProt A5IBW4, EC 3.1.1.85
  6-carboxyhexanoyl-[ACP] methyl ester + H2O = 6-carboxyhexanoyl-[ACP] + methanol + H(+) [RHEA:42700]
  Location: Cytoplasm
  Evidence for the pathway: by sequence model

Sub-pathway: biotin from 7,8-diaminononanoate
Step 1 of 2: ATP-dependent dethiobiotin synthetase BioD, gene bioD (LPC_0889), UniProt A5IBW5, EC 6.3.3.3
  (7R,8S)-7,8-diammoniononanoate + CO2 + ATP = (4R,5S)-dethiobiotin + ADP + phosphate + 3 H(+) [RHEA:15805]
  Cofactors: Mg(2+)
  Location: Cytoplasm
  Evidence for the pathway: by sequence model
Step 2 of 2: Biotin synthase, gene bioB (LPC_0886), UniProt A5IBW2, EC 2.8.1.6
  (4R,5S)-dethiobiotin + (sulfur carrier)-SH + 2 reduced [2Fe-2S]-[ferredoxin] + 2 S-adenosyl-L-methionine = (sulfur carrier)-H + biotin + 2 5'-deoxyadenosine + 2 L-methionine + 2 oxidized [2Fe-2S]-[ferredoxin] [RHEA:22060]
  Cofactors: [4Fe-4S] cluster, [2Fe-2S] cluster
  Function: Catalyzes the conversion of dethiobiotin (DTB) to biotin by the insertion of a sulfur atom into dethiobiotin via a radical-based mechanism.
  Evidence for the pathway: by sequence model
